Candidate Homo sapiens genes, from OCR of the figure and alias matching: PLK4, TRIM37, ANKRD26, CNTROB

Caption: PLK4 activity decreases in a dose-dependent manner upon centrinone B addition. TRIM37 promotes PLK4 auto-phosphorylation (orange circles) outside the phosphodegron region (purple circles). PLK4 inhibition initially results in TRIM37-independent growth arrest. Continued addition of centrinone B results in centrosome overduplication that is detected by the ANKRD26/PIDDosome pathway in addition to a TRIM37-dependent growth arrest pathway. Complete inhibition of PLK4 results in TRIM37-dependent growth arrest. TRIM37 also prevents the appearance of CNTROB-dependent aggregates. We hypothesize that these aggregates might affect p53/p21 activation (dotted lines) (created with https://biorender.com/).
Paper: Global cellular response to chemical perturbation of PLK4 activity and abnormal centrosome number. Johnny M Tkach, et al. eLife. 2022;11:e73944. PMC9236612, F8
Pathway figure: Growth arrest and TRIM37 growth arrest activity
